Malonamoyl-[acyl-carrier protein]
KEGG compound C21430
Also called: Malonamoyl-[acp]

## Properties
- Formula: C3H4NO2SR

## Reactions
- ATP + Malonyl-[acyl-carrier protein] + L-Glutamine + H2O <=> AMP + Diphosphate + Malonamoyl-[acyl-carrier protein] + L-Glutamate (R11515, EC 6.3.5.-)
- Malonamoyl-[acyl-carrier protein] + 8 Malonyl-CoA <=> 18-Carbamoyl-3,5,7,9,11,13,15,17-octaoxooctadecanoyl-[acp] + 8 CO2 + 8 CoA (R11516, EC 2.3.1.260)

## Pathways
- Tetracycline biosynthesis (map00253)
- Biosynthesis of type II polyketide backbone (map01056)
- Metabolic pathways (map01100)
- Biosynthesis of secondary metabolites (map01110)

## Modules
- Type II polyketide backbone biosynthesis, acyl-CoA + malonyl-CoA => polyketide (M00778)

## Comment
- Generic compound in reaction hierarchy
- R = acyl-carrier protein

## Cross-references
- PubChem: 329728053
